4-coumaryl alcohol:NADP+ oxidoreductase
KEGG reaction R07437

[Equation]
4-Hydroxycinnamyl aldehyde + NADPH + H+ <=> 4-Coumaryl alcohol + NADP+

[Compounds]
- NADPH (C00005, C21H30N7O17P3)
- NADP+ (C00006, C21H29N7O17P3)
- H+ (C00080, H)
- 4-Coumaryl alcohol (C02646, C9H10O2)
- 4-Hydroxycinnamyl aldehyde (C05608, C9H8O2)

[Substrate-product pairs]
- NADPH / NADP+ (RC00001)
- 4-Coumaryl alcohol / 4-Hydroxycinnamyl aldehyde (RC00649)

[Pathways]
- Phenylpropanoid biosynthesis (map00940)
- Metabolic pathways (map01100)
- Biosynthesis of secondary metabolites (map01110)

[Modules]
- Monolignol biosynthesis, phenylalanine/tyrosine => monolignol (M00039)

[Enzymes]
- cinnamyl-alcohol dehydrogenase (EC 1.1.1.195)

[Orthologs]
- cinnamyl-alcohol dehydrogenase (CAD, K00083): Arabidopsis CAD1, CAD2, CAD3, ATCAD4, CAD5, CAD6, ELI3-1, ELI3-2, CAD9
- cinnamyl-alcohol dehydrogenase (K22395): Arabidopsis AT1G30760, MEE23

[Comment]
- cinnamyl alcohol dehydrogenase

[Cross-references]
- RHEA: 45727
